PTPRO (protein tyrosine phosphatase, receptor type, O)
Signalling relations curated in SPIKE. Organism: Homo sapiens.

- Upstream: mir-17 inhibits (-) PTPRO [Xu 2008, PMID 18644370]
- Interacts with: ACTB (Y2H) [PMID 17145710]; PTPRO [PMID 15978577]; PTPRO [PMID 15978577]; ACTG1 (IP) [PMID 16169070]